A KEGG ortholog group

Functional classification:
  KEGG Orthology (KO) > Brite Hierarchies > Protein families: genetic information processing > Chromosome and associated proteins
  Chromosome and associated proteins > Prokaryotic type > Chromosome partitioning proteins > Divisome proteins

The ortholog described above: cell division protein FtsL
KEGG ortholog K03586
Symbol: ftsL

Genes in model organisms:
  Escherichia coli K-12 MG1655: ftsL
  Bacillus subtilis subsp. subtilis 168: ftsL
  Pseudomonas aeruginosa PAO1: ftsL

Cross-references:
  COG: COG3116

References:
  Villanelo F et al. A model for the Escherichia coli FtsB/FtsL/FtsQ cell division complex. BMC Struct Biol 11:28 (2011) doi:10.1186/1472-6807-11-28
  Ghigo JM and Beckwith J. Cell division in Escherichia coli: role of FtsL domains in septal localization, function, and oligomerization. J Bacteriol 182:116-29 (2000) doi:10.1128/JB.182.1.116-129.2000
